Pregnane sterols
================

SwissLipids class SLM:000501274.
Parent class: Pregnane derivatives
ChEBI: CHEBI:131698
Lipid structures in the class: 39